# TauR regulon

Organism: Loktanella vestfoldensis SKA53
Source: RegPrecise 3
Regulator type: Transcription factor
Size: 7 genes in 1 operons
Method: comparative genomics reconstruction; positions are relative to the first gene's start codon

Regulated operons:
- tauR-tauE-ackA-bisC-SKA53_00584-hybA-dmsC. Sites: CTGGGCTAAA-(13)-TTGGCCCCAG at -69 (score 6.4); TTGGCCCCAG-(12)-CTGGACGAAA at -46 (score 6.5). Genes: tauR (SKA53_00604): Taurine utilization regulator, GntR family; tauE (SKA53_00599): Sulfite exporter; ackA (SKA53_00594): Acetate kinase (EC 2.7.2.1); bisC (SKA53_00589): molybdopterin oxidoreductase Fe4S4 protein; SKA53_00584: hypothetical protein; hybA (SKA53_00579): 4Fe-4S ferredoxin, iron-sulfur binding; dmsC (SKA53_00574): DMSO reductase anchor subunit (DmsC).

Biological process: Taurine utilization
Effector: Taurine
Regulator family: GntR/MocR
Regulator locus tag: SKA53_00604
Regulog: TauR - Rhodobacterales
